Pathway figure: Schematic model of the Hippo signaling cascade in mammals
Paper: The Hippo signaling pathway and stem cell biology. Azucena Ramos, et al. Trends Cell Biol. ;22(7):339-346. PMC3383919, Figure 1
Automatic matches of the figure's words to Homo sapiens gene names (unchecked): AMOT, SAV1, MST1, LATS1, BIRC5, AREG, PATJ

Caption: A schematic model of the Hippo signaling cascade in mammals. Cells, in blue with a dark blue lipid bilayer and a green nucleus, are shown with their respective cellular junctions. Blunted and arrowed lines indicate either inhibition or activation, respectively. Solid lines represent known interactions while dashed lines indicate unknown mechanisms. Crumbs (Crb), Expanded homologues (Ex1/2), Kibra, and Ajuba (Ajub) represent other potential regulators of Hippo signaling in mammals not discussed in the text.
